# Keratan sulfate degradation
KEGG network element N00623, Homo sapiens
Type: Reference

Definition
KS -- GALNS >> GLB1 >> GNS >> HEXA/B -> G01391

Steps
1. KS (Keratan sulfate) is converted or moved to G01391 ((Gal)1 (GlcNAc)1 (S)1) by GALNS, then GLB1, then GNS, then HEXA/B (HEXA+HEXB).

Metabolites
- Keratan sulfate (C00573)
- G01391

Genes
- GALNS; galactosamine (N-acetyl)-6-sulfatase (GeneID 2588)
- GLB1; galactosidase beta 1 (GeneID 2720)
- GNS; glucosamine (N-acetyl)-6-sulfatase (GeneID 2799)
- HEXA; hexosaminidase subunit alpha (GeneID 3073)
- HEXB; hexosaminidase subunit beta (GeneID 3074)

Network maps
- Glycosaminoglycan degradation (nt06012)

Pathways
- Glycosaminoglycan degradation (hsa00531)
